MNXR203574: reaction in the MetaNetX namespace

Reaction: UDP + 1-seleno-beta-D-glucose + H(+) + phosphate = selenophosphate + UDP-alpha-D-glucose + H2O
Mass and charge balanced.
Compounds:
- UDP (MNXM1102128; chebi:58223), C9H11N2O12P2, charge -3, SMILES O=C1C=CN([C@@H]2O[C@H](COP(=O)([O-])OP(=O)([O-])[O-])[C@@H](O)[C@H]2O)C(=O)N1
- 1-seleno-beta-D-glucose (MNXM1412142; chebi:232347), C6H11O5Se, charge -1, SMILES OC[C@H]1O[C@@H]([Se-])[C@H](O)[C@@H](O)[C@@H]1O
- H(+) (MNXM1; mnx:PROTON), H, charge 1, SMILES [H+]
- phosphate (MNXM9; chebi:43474), HO4P, charge -2, SMILES [H]OP(=O)([O-])[O-]
- selenophosphate (MNXM1339; chebi:16144), O3PSe, charge -3, SMILES [O-]P([O-])([O-])=[Se]
- UDP-alpha-D-glucose (MNXM1364019; chebi:58885), C15H22N2O17P2, charge -2, SMILES O=C1C=CN([C@@H]2O[C@H](COP(=O)([O-])OP(=O)([O-])O[C@H]3O[C@H](CO)[C@@H](O)[C@H](O)[C@H]3O)[C@@H](O)[C@H]2O)C(=O)N1
- H2O (WATER; mnx:WATER), H2O, charge 0, SMILES [H]O[H]

The same reaction in each source database:
- Rhea 82451: selenophosphate + UDP-alpha-D-glucose + H2O = 1-seleno-beta-D-glucose + UDP + phosphate + H(+)
